Reaction: FADH2 + IscU with two bound [2Fe-2S] clusters = FAD + IscU with bound [4Fe-4S] cluster
Not balanced or not checked.
Compounds:
- FADH2 (MNXM1105762; chebi:58307), C27H33N9O15P2, charge -2, SMILES CC1=CC2=C(C=C1C)N(C[C@H](O)[C@H](O)[C@H](O)COP(=O)([O-])OP(=O)([O-])OC[C@H]1O[C@@H](N3C=NC4=C3N=CN=C4N)[C@H](O)[C@@H]1O)C1=C(N2)C(=O)NC(=O)N1
- IscU with two bound [2Fe-2S] clusters (MNXM148287; biggM:iscu_2fe2s2)
- FAD (MNXM1364149; chebi:57692), C27H33N9O15P2, charge 0, SMILES CC1=CC2=C(C=C1C)N(C[C@H](O)[C@H](O)[C@H](O)COP(=O)(O)OP(=O)(O)OC[C@H]1O[C@@H](N3C=NC4=C3N=CN=C4N)[C@H](O)[C@@H]1O)C1=NC(=O)NC(=O)C1=N2
- IscU with bound [4Fe-4S] cluster (MNXM148286; biggM:iscu_4fe4s)

The same reaction in each source database:
- BiGG: Flavin adenine dinucleotide oxidized + IscU with bound [4Fe-4S] cluster = Flavin adenine dinucleotide reduced + 2 H+ + IscU with two bound [2Fe-2S] clusters

Names: ISC [4Fe-4S] Reduction

Source identifiers: BiGG I4FE4SR
MetaNetX MNXR100770
